Organism: Chromohalobacter israelensis (strain ATCC BAA-138 / DSM 3043 / CIP 106854 / NCIMB 13768 / 1H11) (Chromohalobacter salexigens)

Sub-pathway: S-methyl-5-thio-alpha-D-ribose 1-phosphate from S-methyl-5'-thioadenosine (hydrolase route)
Step 1 of 2: 5'-methylthioadenosine/S-adenosylhomocysteine nucleosidase, gene mtnN (Csal_2050), UniProt Q1QVV7, EC 3.2.2.9
  S-adenosyl-L-homocysteine + H2O = S-(5-deoxy-D-ribos-5-yl)-L-homocysteine + adenine [RHEA:17805]
  S-methyl-5'-thioadenosine + H2O = 5-(methylsulfanyl)-D-ribose + adenine [RHEA:13617]
  5'-deoxyadenosine + H2O => 5-deoxy-D-ribose + adenine [RHEA:29859]
  Function: Catalyzes the irreversible cleavage of the glycosidic bond in both 5'-methylthioadenosine (MTA) and S-adenosylhomocysteine (SAH/AdoHcy) to adenine and the corresponding thioribose, 5'-methylthioribose and S-ribosylhomocysteine, respectively. Also cleaves 5'-deoxyadenosine, a toxic by-product of radical S-adenosylmethionine (SAM) enzymes, into 5-deoxyribose and adenine.
  Evidence for the pathway: by sequence model

Pathway: L-methionine biosynthesis via salvage pathway (amino-acid biosynthesis) in Chromohalobacter israelensis (strain ATCC BAA-138 / DSM 3043 / CIP 106854 / NCIMB 13768 / 1H11) (Chromohalobacter salexigens).
